EC 1.10.3.2: laccase (BRENDA) (part 9 of 24)
Reaction: 4 benzenediol +

Protein in Toxicodendron vernicifluum: studied in [Cole 1990, Spira-Solomon 1987, Woolery 1984, Cline 1983, Morpurgo 1981, Clemmer 1979, Bränden 1973, Ando 1970, Reinhammer 1970, Nakamura 1958, Peisach 1965, Casella 2006, Forootanfar 2016]; lac2 (Q8H979) [Frasconi 2010]
Reaction and mechanism in Toxicodendron vernicifluum: 4 benzenediol + O2 = 4 benzosemiquinone + 2 H2O (discussion of mechanism) [Cole 1990]
Natural substrates and products in Toxicodendron vernicifluum: 4 catechol + O2 -> 4 1,2-benzoquinone + 2 H2O [Frasconi 2010]
Substrates and products in Toxicodendron vernicifluum: N,N-dimethyl-p-phenylenediamine + O2 -> ? [Peisach 1965]; o-phenylenediamine + O2 -> ? + H2O [Peisach 1965]; p-phenylenediamine + O2 -> ? + H2O [Peisach 1965]; 4-tert-butylcatechol + O2 -> ? [Casella 2006]; N,N-dimethyl-4-phenylenediamine + O2 -> ? [Casella 2006]; (2,2,6,6-tetramethyl-piperidine-N-oxyl) radical + O2 -> ? [Frasconi 2010]; 2,2'-azino-bis(3-ethylbenzthiazoline-6-sulfonic acid) + O2 -> ? [Frasconi 2010]; 4-hydroxy-3,5-dimethoxybenzaldehyde azine + O2 -> ? (i.e. syringaldazine) [Frasconi 2010]; dopamine + O2 -> ? [Frasconi 2010]; ferrocenemonocarboxylic acid + O2 -> ? [Frasconi 2010]; ferrocyanide + O2 -> ? [Frasconi 2010]
Metals and ions in Toxicodendron vernicifluum: copper (X-ray absorption edge study of type I, type II and binuclear type III copper center) [Cole 1990]; copper (chemical and spectral studies of binuclear copper site) [Spira-Solomon 1987]; copper X-ray absorption spectra, possible copper-copper interaction [Woolery 1984]; copper ENDOR (i.e. electron nuclear double resonance) studies [Cline 1983]; copper temperature dependence of reduction potential [Morpurgo 1981]; copper (preparation of Cu-depleted enzyme) [Ando 1970]; copper (3-4 gatom Cu per mol) [Reinhammer 1970]; Cu2+ (copper-containing enzyme, trinuclear Cu cluster upon interaction with o-fluorophenol, overview) [Casella 2006]
Activators (+) in Toxicodendron vernicifluum: Cu2+ (substrate catechol) [Peisach 1965]; Fe2+ (substrate hydroquinone) [Peisach 1965]; 2-chlorophenol (activates, effects on enzyme kinetics with substrate N,N-dimethyl-4-phenylenediamine, overview) [Casella 2006]; 2-Fluorophenol (activates, effects on enzyme kinetics with substrate N,N-dimethyl-4-phenylenediamine, overview) [Casella 2006]; 4-Chlorophenol (activates, effects on enzyme kinetics with substrate N,N-dimethyl-4-phenylenediamine, overview) [Casella 2006]; 4-Fluorophenol (activates, effects on enzyme kinetics with substrate N,N-dimethyl-4-phenylenediamine, overview) [Casella 2006]
Inhibitors (-) in Toxicodendron vernicifluum: F- (complete inhibition at 1 equivalent F- per type 2 Cu2+) [Bränden 1973]; 4-hydroxyphenylacetic acid (effects on enzyme kinetics with substrate N,N-dimethyl-4-phenylenediamine, overview) [Casella 2006]; 4-hydroxyphenylpropionic acid (effects on enzyme kinetics with substrate N,N-dimethyl-4-phenylenediamine, overview) [Casella 2006]; 4-nitrophenol (effects on enzyme kinetics with substrate N,N-dimethyl-4-phenylenediamine, overview) [Casella 2006]
Ki in Toxicodendron vernicifluum: inhibition kinetics with acidic phenols, overview [Casella 2006]
KM in Toxicodendron vernicifluum: kinetic studies of electron transfer [Clemmer 1979]; 3.9 mM for N,N-Dimethyl-p-phenylenediamine [Peisach 1965]; 6.6 mM for p-phenylenediamine [Peisach 1965]; 41 mM for o-phenylenediamine [Peisach 1965]; kinetics in absence and presence of acidic and halophenols, overview [Casella 2006]; 2.3-2.5 mM for N,N-dimethyl-4-phenylenediamine (pH 7.0, 20°C) [Casella 2006]; 3.3-3.8 mM for N,N-dimethyl-4-phenylenediamine (pH 7.0, 25°C) [Casella 2006]; Michaelis-Menten steady-state kinetics, overview [Frasconi 2010]; 0.045 mM for 2,2'-azino-bis(3-ethylbenzthiazoline-6-sulfonic acid) (pH 5.0, 25°C) [Frasconi 2010]; 0.069 mM for 4-hydroxy-3,5-dimethoxybenzaldehyde azine (pH 5.0, 25°C) [Frasconi 2010]; 0.098 mM for catechol (pH 5.0, 25°C) [Frasconi 2010]; 0.17 mM for dopamine (pH 5.0, 25°C) [Frasconi 2010]; 0.38 mM for ferrocenemonocarboxylic acid (pH 5.0, 25°C) [Frasconi 2010]; 0.79 mM for ferrocyanide (pH 5.0, 25°C) [Frasconi 2010]
kcat in Toxicodendron vernicifluum: 181-186 s-1 for N,N-dimethyl-4-phenylenediamine (pH 7.0, 20°C) [Casella 2006]; 350-443 s-1 for N,N-dimethyl-4-phenylenediamine (pH 7.0, 25°C) [Casella 2006]; 0.1 s-1 for ferrocyanide (pH 5.0, 25°C) [Frasconi 2010]; 0.32 s-1 for 4-hydroxy-3,5-dimethoxybenzaldehyde azine (pH 5.0, 25°C) [Frasconi 2010]; 0.92 s-1 for ferrocenemonocarboxylic acid (pH 5.0, 25°C) [Frasconi 2010]; 2.6 s-1 for catechol (pH 5.0, 25°C) [Frasconi 2010]; 4.4 s-1 for dopamine (pH 5.0, 25°C) [Frasconi 2010]; 10.1 s-1 for 2,2'-azino-bis(3-ethylbenzthiazoline-6-sulfonic acid) (pH 5.0, 25°C) [Frasconi 2010]
kcat/KM in Toxicodendron vernicifluum: 0.13 mM-1 s-1 for ferrocyanide (pH 5.0, 25°C) [Frasconi 2010]; 2.3 mM-1 s-1 for ferrocenemonocarboxylic acid (pH 5.0, 25°C) [Frasconi 2010]; 4.3 mM-1 s-1 for 4-hydroxy-3,5-dimethoxybenzaldehyde azine (pH 5.0, 25°C) [Frasconi 2010]; 25.1 mM-1 s-1 for dopamine (pH 5.0, 25°C) [Frasconi 2010]; 26.5 mM-1 s-1 for catechol (pH 5.0, 25°C) [Frasconi 2010]; 222 mM-1 s-1 for 2,2'-azino-bis(3-ethylbenzthiazoline-6-sulfonic acid) (pH 5.0, 25°C) [Frasconi 2010]
Function in Toxicodendron vernicifluum: the laccase from Rhus vernicifera is a low redox potential enzyme. Structure-function study, mass spectrometry, overview [Frasconi 2010]; physiological function (supplying free radical form of monolignol units, such as q-coumaryl, sinapyl, and coniferyl alcohols for production of lignins) [Forootanfar 2016]
Source tissue in Toxicodendron vernicifluum: lacquer [Reinhammer 1970]; latex [Nakamura 1958]
Molecular weight in Toxicodendron vernicifluum: 52000 Da (laccase 1, gel filtration) [Spira-Solomon 1987]; 55000 Da (laccase 2, gel filtration) [Spira-Solomon 1987]; 70000 Da (laccase 3, gel filtration) [Spira-Solomon 1987]; 96000-110000 Da (sedimentation velocity, calculation from copper content, amino acid composition) [Reinhammer 1970]; 120000 Da [Forootanfar 2016]
pH optimum in Toxicodendron vernicifluum: 7 (assay at) [Casella 2006]; 4.5-5 (assay at) [Frasconi 2010]
pH range in Toxicodendron vernicifluum: 4.3-9 [Casella 2006]
Temperature optimum in Toxicodendron vernicifluum: 25 °C (assay at) [Casella 2006, Frasconi 2010]
pI in Toxicodendron vernicifluum: 8.6 [Forootanfar 2016]
pH stability in Toxicodendron vernicifluum: 5-5.5 [Peisach 1965]
Storage in Toxicodendron vernicifluum: -30°C [Reinhammer 1970]; 5°C, glass-distilled water, pH 5.5, stable [Peisach 1965]
Renaturation in Toxicodendron vernicifluum: reconstitution of Cu-depleted enzyme [Ando 1970]

Protein in Trichoderma harzianum: studied in [Sadhasivam 2008, Bagewadi 2017]
Substrates and products in Trichoderma harzianum: 2,2'-azino-bis(3-ethylbenzthiazoline-6-sulfonic acid) + O2 -> ? [Sadhasivam 2008]; guaiacol + O2 -> ? [Sadhasivam 2008]; 2,2'-azino-bis-(3-ethylbenzthiazoline-6-sulfonic acid) + O2 -> ? [Bagewadi 2017]; 2,6-dimethoxyphenol + O2 -> ? (96% of the activity compared to 2,2'-azino-bis-(3-ethylbenzthiazoline-6-sulfonic acid)) [Bagewadi 2017]; catechol + O2 -> ? (44% of the activity compared to 2,2'-azino-bis-(3-ethylbenzthiazoline-6-sulfonic acid)) [Bagewadi 2017]; ferulic acid + O2 -> ? (24% of the activity compared to 2,2'-azino-bis-(3-ethylbenzthiazoline-6-sulfonic acid)) [Bagewadi 2017]; gallic acid + O2 -> ? (54% of the activity compared to 2,2'-azino-bis-(3-ethylbenzthiazoline-6-sulfonic acid)) [Bagewadi 2017]; guaiacol + O2 -> ? (83% of the activity compared to 2,2'-azino-bis-(3-ethylbenzthiazoline-6-sulfonic acid)) [Bagewadi 2017]; free and immobilized laccase is employed for decolorization of three different synthetic dyes (malachite green, methylene blue and congo red). Approximately 100% of malachite green, 90% of methylene blue and 60% of congo red dyes at initial concentration of 200 mg/l are decolorized within 16, 18 and 20 h, respectively by laccase immobilized in sol-gel matrix in the presence of 1-hydroxybenzotriazole mediator [Bagewadi 2017]; syringaldazine + O2 -> ? (148% of the activity compared to 2,2'-azino-bis-(3-ethylbenzthiazoline-6-sulfonic acid)) [Bagewadi 2017]
Metals and ions in Trichoderma harzianum: Cu2+ [Sadhasivam 2008]; Ca2+ (5 mM, 18% increase in activity) [Bagewadi 2017]; Cu2+ (5 mM, 85% increase in activity) [Bagewadi 2017]; Mg2+ (5 mM, 15% increase in activity) [Bagewadi 2017]; Mn2+ (5 mM, 8% increase in activity) [Bagewadi 2017]
Activators (+) in Trichoderma harzianum: glycerol (20% (v/v), 15% increase inactivity) [Bagewadi 2017]; Tween-40 (0.5% (v/v), 10% increase in activity) [Bagewadi 2017]
Inhibitors (-) in Trichoderma harzianum: azide (complete inhibition at 0.02 mM) [Sadhasivam 2008]; Cr3+ (inhibits 13.8% at 1 mM) [Sadhasivam 2008]; diethyldithiocarbamic acid [Sadhasivam 2008]; EDTA [Sadhasivam 2008]; ethanol [Sadhasivam 2008]; Hg2+ (inhibits 17.2% at 1 mM) [Sadhasivam 2008]; no or poor inhibition by Co2+, Zn2+, Sn2+, Mn2+, Mg2+, K+, Fe2+, Ba2+, and Na+ [Sadhasivam 2008]; thioglycolic acid (inhibits 92.4% at 750 mM) [Sadhasivam 2008]; 2-mercaptoethanol (5 mM, 15% loss of activity) [Bagewadi 2017]; acetone (20% (v/v), 42% loss of activity) [Bagewadi 2017]; Al3+ (5 mM, 60% loss of activity) [Bagewadi 2017]; Cd2+ (5 mM, 78% loss of activity) [Bagewadi 2017]; Co2+ (5 mM, 67% loss of activity) [Bagewadi 2017]; dithiothreitol (5 mM, 65% loss of activity) [Bagewadi 2017]; EDTA (5 mM, 70% loss of activity) [Bagewadi 2017]; ethanol (20% (v/v), 15% loss of activity) [Bagewadi 2017]; Fe2+ (5 mM, 60% loss of activity) [Bagewadi 2017]; Hg2+ (5 mM, 90% loss of activity) [Bagewadi 2017]; Isopropanol (20% (v/v), 30% loss of activity) [Bagewadi 2017]; L-cysteine (5 mM, 20% loss of activity) [Bagewadi 2017]; methanol (20% (v/v), 20% loss of activity) [Bagewadi 2017]; soluble laccase shows more than 80% relative activity in organic solvents like ethanol, methanol, toluene and acetonitrile [Bagewadi 2017]; Ni2+ (5 mM, 35% loss of activity) [Bagewadi 2017]; SDS (0.5%, 60% loss of activity) [Bagewadi 2017]; Toluene (20% (v/v), 18% loss of activity) [Bagewadi 2017]
KM in Trichoderma harzianum: 0.06 mM for guaiacol (pH 4.5, 35°C) [Sadhasivam 2008]; 0.18 mM for 2,2'-azino-bis(3-ethyl-benzothiazoline-6-sulfonic acid) (pH 4.5, 35°C) [Sadhasivam 2008]; 0.5 mM for 2,2'-azino-bis-(3-ethylbenzthiazoline-6-sulfonic acid) (pH 6, 25Ā°C, soluble enzyme) [Bagewadi 2017]; 2 mM for 2,2'-azino-bis-(3-ethylbenzthiazoline-6-sulfonic acid) (pH 6, 25Ā°C,laccase immobilized in solĀgel matrix) [Bagewadi 2017]
Specific activity in Trichoderma harzianum: 130.5 µmol/min/mg (purified enzyme) [Sadhasivam 2008]
Localisation in Trichoderma harzianum: extracellular [Bagewadi 2017]
Post-translational modification in Trichoderma harzianum: glycoprotein [Sadhasivam 2008]
Subunits in Trichoderma harzianum: x * 79000, SDS-PAGE [Sadhasivam 2008]; x * 56000, SDS-PAGE [Bagewadi 2017]
Molecular weight in Trichoderma harzianum: 79000 Da (x * 79000, SDS-PAGE) [Sadhasivam 2008]
pH optimum in Trichoderma harzianum: 4.5 [Sadhasivam 2008]; 4-7 (laccase immobilized in sol-gel matrix) [Bagewadi 2017]; 5-6 (copper alginate and calcium alginate-chitosan immobilized laccase) [Bagewadi 2017]; 6 (soluble enzyme and calcium alginate immobilized enzyme) [Bagewadi 2017]
Temperature optimum in Trichoderma harzianum: 35 °C [Sadhasivam 2008]
Temperature range in Trichoderma harzianum: 30-50 °C (activity range, rapid loss at 60°C) [Sadhasivam 2008]
pH stability in Trichoderma harzianum: 4 (4 h, solĀgel immobilized laccase retains 98% of the activity. In comparison to soluble laccase better stability is observed in the order, solĀgel matrix > calcium alginateĀchitosan > copper alginate > calcium alginate) [Bagewadi 2017]; 5-6 (4 h, solĀgel immobilized laccase retains 100% of the activity. In comparison to soluble laccase better stability is observed in the order, solĀgel matrix > calcium alginateĀchitosan > copper alginate > calcium alginate) [Bagewadi 2017]; 7 (4 h, solĀgel immobilized laccase retains 96% of the activity. In comparison to soluble laccase better stability is observed in the order, solĀgel matrix > calcium alginateĀchitosan > copper alginate > calcium alginate) [Bagewadi 2017]; 8 (4 h, solĀgel immobilized laccase retains 92% of the activity. In comparison to soluble laccase better stability is observed in the order, solĀgel matrix > calcium alginateĀchitosan > copper alginate > calcium alginate) [Bagewadi 2017]
Thermal stability in Trichoderma harzianum: 35 °C (purified enzyme, 24 h, stable) [Sadhasivam 2008]; 65 °C (purified enzyme, half-life is 60 min) [Sadhasivam 2008]
Stability in Trichoderma harzianum: Ca-alginate, Cu-alginate, Ca-alginate-chitosan and solĀgel immobilized laccase show an operational stability of 36%, 51%, 66% and 82%, respectively after 6 cycles [Bagewadi 2017]; soluble enzyme loses 45% of its activity after 8 days at 4Ā°C. Sol-gel matrix immobilized laccase is the most stable with a mere loss of 2% among the Ca-alginate-chitosan, Cu-alginate and Ca-alginate beads with a loss of 10%, 17% and 25%, respectively [Bagewadi 2017]
Storage in Trichoderma harzianum: 4Ā°C, 8 days, soluble enzyme loses 45% of its activity. SolĀgel matrix immobilized laccase is the most stable with a mere loss of 2% among the Ca-alginate-chitosan, Cu-alginate and Ca-alginate beads with a loss of 10%, 17% and 25%, respectively [Bagewadi 2017]
Purification in Trichoderma harzianum: native enzyme 151.7fold by ultrafiltration, gel filtration, and concanavalin A affinity chromatography [Sadhasivam 2008]
Application in Trichoderma harzianum: degradation (laccase can be efficiently used to decolorize synthetic dye and help in waste water treatment) [Bagewadi 2017]; environmental protection (laccase can be efficiently used to decolorize synthetic dye and is a suitable candidate for the treatment of wastewater from industrial effluents. The wide pH- and thermostability attributes of immobilized laccase make them suitable for environmental applications) [Bagewadi 2017]
Specific Activity Minimum [Āµmol/min/mg] in Trichoderma harzianum: 164 (pH 6, 25Ā°C) [Bagewadi 2017]
Temperature Optimum [Ā°C] in Trichoderma harzianum: 50 (soluble and immobilized laccases) [Bagewadi 2017]
Temperature Minimum [Ā°C] in Trichoderma harzianum: 50 (all the forms of immobilized laccase show more than 90% relative activity at higher temperature of 55Ā°C and 60Ā°C. Sol-gel immobilized laccase shows 97% (65Ā°C) and 94% (70Ā°C) relative activity at higher temperatures. Soluble enzyme loses maximum activity above 55Ā°C) [Bagewadi 2017]
Temperature Stability Minimum [Ā°C] in Trichoderma harzianum: 50 (4 h, soluble and immobilized laccases retain more than 90% activity at 50Ā°C. Copper alginate shows better stability than calcium alginate immobilized laccase) [Bagewadi 2017]; 55 (4 h, calcium alginate-chitosan immobilized laccase retains 91% activity) [Bagewadi 2017]; 65 (4 h, sol-gel immobilized laccase retains 90% activity) [Bagewadi 2017]

Protein in Thermochaetoides thermophila: O-453 [Ishigami 1988]; studied in [Ishigami 1986, Chefetz 1998, Forootanfar 2016]
Substrates and products in Thermochaetoides thermophila: chlorogenic acid + O2 -> ? [Ishigami 1988]; D-catechin + O2 -> ? [Ishigami 1988, Ishigami 1986]; L-epicatechin + O2 -> ? [Ishigami 1988]; N,N-dimethyl-p-phenylenediamine + O2 -> ? [Ishigami 1986]; quinol + O2 -> ? + H2O [Ishigami 1986]; 2,2'-azinobis(3-ethylbenz-thiazoline-6-sulfonic acid) + O2 -> ? [Chefetz 1998]; 2,6-dimethoxyphenol + O2 -> ? [Chefetz 1998]; ferulic acid + O2 -> ? [Chefetz 1998]; gallic acid + O2 -> ? [Chefetz 1998]; guaiacol + O2 -> ? [Chefetz 1998]; hydroxyquinone + O2 -> ? [Chefetz 1998]; L-3,4-dihydroxyphenylalanine + O2 -> ? (i.e. L-dopa) [Chefetz 1998]; no activity with tyrosine [Chefetz 1998]; syringaldazine + O2 -> ? [Chefetz 1998]; vanillic acid + O2 -> ? [Chefetz 1998]
Metals and ions in Thermochaetoides thermophila: copper [Ishigami 1988]
Inhibitors (-) in Thermochaetoides thermophila: 1-Phenyl-2-thiourea [Ishigami 1988]; 2-mercaptobenzothiazole [Ishigami 1988]; 2-mercaptoethanol [Ishigami 1988]; ascorbic acid [Ishigami 1988]; azide [Ishigami 1988]; CN- [Ishigami 1988]; cysteine [Ishigami 1988]; Ferrous sulfate [Ishigami 1988]; Hg2+ [Ishigami 1988]; isoascorbic acid [Ishigami 1988]; potassium xanthogenate [Ishigami 1988]; Sodium bisulfite [Ishigami 1988]; Sodium metabisulfite [Ishigami 1988]; Thiourea [Ishigami 1988]; EDTA (5 mM, 67% inhibition. 10 mM, 95% inhibition) [Chefetz 1998]; strongly inhibited by Cu-chelating agents [Chefetz 1998]; Sodium azide (0.05 mM, 84% inhibition) [Chefetz 1998]; thioglycolic acid (0.1 mM, 91% inhibition) [Chefetz 1998]
KM in Thermochaetoides thermophila: 0.034 mM for syringaldazine (pH 6.0, 50°C) [Chefetz 1998]; 0.036 mM for hydroxyquinone (pH 6.0, 50°C) [Chefetz 1998]; 0.096 mM for 2,6-dimethoxyphenol (pH 6.0, 50°C) [Chefetz 1998]; 0.1 mM for L-3,4-dihydroxyphenylalanine (pH 6.0, 50°C) [Chefetz 1998]; 0.13 mM for gallic acid (pH 6.0, 50°C) [Chefetz 1998]; 0.15 mM for vanillic acid (pH 6.0, 50°C) [Chefetz 1998]; 0.19 mM for 2,2'-azinobis(3-ethylbenz-thiazoline-6-sulfonic acid) (pH 6.0, 50°C) [Chefetz 1998]; 0.27 mM for ferulic acid (pH 6.0, 50°C) [Chefetz 1998]; 0.4 mM for guaiacol (pH 6.0, 50°C) [Chefetz 1998]
Specific activity in Thermochaetoides thermophila: depending on isozyme, substrate and pH [Ishigami 1986]; 37 µmol/min/mg (pH 6.0, 50°C) [Chefetz 1998]
Function in Thermochaetoides thermophila: physiological function (breakdown of lignin biopolymers) [Forootanfar 2016]
Localisation in Thermochaetoides thermophila: extracellular [Ishigami 1986]
Source tissue in Thermochaetoides thermophila: culture filtrate [Ishigami 1986]
Post-translational modification in Thermochaetoides thermophila: glycoprotein [Ishigami 1988, Chefetz 1998]
Subunits in Thermochaetoides thermophila: x * 36000, SDS-PAGE [Ishigami 1988]; trimer (3 * 36000, SDs-PAGE) [Ishigami 1988]; x * 77000, SDS-PAGE [Chefetz 1998]
Molecular weight in Thermochaetoides thermophila: 36000 Da (x * 36000, SDS-PAGE) [Ishigami 1988]; 36000 Da (3 * 36000, SDs-PAGE) [Ishigami 1988]; 96000-110000 Da (gel filtration) [Ishigami 1986]; 77000 Da (x * 77000, SDS-PAGE) [Chefetz 1998]; 77000 Da [Forootanfar 2016]
pH optimum in Thermochaetoides thermophila: 5 [Ishigami 1986]; 6 (oxidation of syringaldazine) [Chefetz 1998]
pH range in Thermochaetoides thermophila: 4.5-5.5 [Ishigami 1986]; 5-8 (pH 5.0: about 20% of maximal activity, pH 8.0: about 65% of maximal activity. The enzyme is inactive at pH 4.0 and at pH 9.0) [Chefetz 1998]
Temperature optimum in Thermochaetoides thermophila: 55 °C [Ishigami 1986]; 50-60 °C [Chefetz 1998]
Temperature range in Thermochaetoides thermophila: 45-60 °C [Ishigami 1986]; 40-70 °C (40°C: about 50% of maximal activity, 70°C: about 90% of maximal activity) [Chefetz 1998]
pI in Thermochaetoides thermophila: 5.1 (isoelectric focusing) [Chefetz 1998]; 5.1 [Forootanfar 2016]
pH stability in Thermochaetoides thermophila: 4-11 [Ishigami 1986]; 5-10 (1 h, stable) [Chefetz 1998]
Thermal stability in Thermochaetoides thermophila: 55 °C (stable below) [Ishigami 1986]; 40 °C (half-life: 24 h) [Chefetz 1998]; 50 °C (half-life: 12 h) [Chefetz 1998]; 70 °C (1 h, stable) [Chefetz 1998]; 80 °C (half-life: 10 min) [Chefetz 1998]

Protein in Pleurotus eryngii: studied in [Wang 2006, Khatami 2022]; A9UC95, A9UC97, A9UC99, A9UCA1 (A9UC95: lac1; a species belonging to the Pleurotus eryngii complex, strain CF227, gene lac1; A9UC97: lac2; a species belonging to the Pleurotus eryngii complex, strain CF227, gene lac2; A9UC99: lac3; a species belonging to the Pleurotus eryngii complex, strain CF227, gene lac3; A9UCA1: lac5; a species belonging to the Pleurotus eryngii complex, strain CF227, gene lac5) [Punelli 2009]; ery4 (B0JDP9) (gene ERY4) [Bleve 2013]
Natural substrates and products in Pleurotus eryngii: the laccase exhibits an inhibitory activity toward HIV-1 reverse transcriptase with an IC50 of 0.0022 mM [Wang 2006]; the genes encoding the laccacse isozymes are differently regulated, overview [Punelli 2009]
Substrates and products in Pleurotus eryngii: 4 2,2'-azino-bis(3-ethylbenzthiazoline-6-sulfonic acid) + O2 -> ? [Bleve 2013]; 4 2,6-dimethoxyphenol + O2 -> ? [Bleve 2013]; 4 3,3',5,5'-tetramethylbenzidine + O2 -> ? [Bleve 2013]; 4 guaiacol + O2 -> ? [Bleve 2013]; 4 syringaldazine + O2 -> ? [Bleve 2013]
KM in Pleurotus eryngii: kinetics of wild-type and mutant enzymes, overview [Bleve 2013]; 0.058 mM for 2,2'-azino-bis(3-ethylbenzthiazoline-6-sulfonic acid) (pH 3.0, 25°C, mutant K532A) [Bleve 2013]; 0.084 mM for 2,2'-azino-bis(3-ethylbenzthiazoline-6-sulfonic acid) (pH 3.0, 25°C, mutant K532E) [Bleve 2013]; 0.105 mM for 2,2'-azino-bis(3-ethylbenzthiazoline-6-sulfonic acid) (pH 3.0, 25°C, mutant P530A) [Bleve 2013]; 0.653 mM for 2,2'-azino-bis(3-ethylbenzthiazoline-6-sulfonic acid) (pH 4.5, 25°C, mutant K532A) [Bleve 2013]; 1.219 mM for 2,2'-azino-bis(3-ethylbenzthiazoline-6-sulfonic acid) (pH 4.5, 25°C, mutant P530A) [Bleve 2013]; 1.278 mM for 2,2'-azino-bis(3-ethylbenzthiazoline-6-sulfonic acid) (pH 4.5, 25°C, mutant K532E) [Bleve 2013]; 2.174 mM for 2,2'-azino-bis(3-ethylbenzthiazoline-6-sulfonic acid) (pH 6.5, 25°C, mutant K532A) [Bleve 2013]; 2.487 mM for 2,2'-azino-bis(3-ethylbenzthiazoline-6-sulfonic acid) (pH 6.5, 25°C, mutant K532E) [Bleve 2013]; 3.703 mM for 2,2'-azino-bis(3-ethylbenzthiazoline-6-sulfonic acid) (pH 6.5, 25°C, mutant P530A) [Bleve 2013]
kcat in Pleurotus eryngii: 4.26 s-1 for 2,2'-azino-bis(3-ethylbenzthiazoline-6-sulfonic acid) (pH 6.5, 25°C, mutant K532A) [Bleve 2013]; 4.58 s-1 for 2,2'-azino-bis(3-ethylbenzthiazoline-6-sulfonic acid) (pH 6.5, 25°C, mutant P530A) [Bleve 2013]; 5.51 s-1 for 2,2'-azino-bis(3-ethylbenzthiazoline-6-sulfonic acid) (pH 6.5, 25°C, mutant K532E) [Bleve 2013]; 60.6 s-1 for 2,2'-azino-bis(3-ethylbenzthiazoline-6-sulfonic acid) (pH 4.5, 25°C, mutant P530A) [Bleve 2013]; 70.02 s-1 for 2,2'-azino-bis(3-ethylbenzthiazoline-6-sulfonic acid) (pH 4.5, 25°C, mutant K532A) [Bleve 2013]; 70.6 s-1 for 2,2'-azino-bis(3-ethylbenzthiazoline-6-sulfonic acid) (pH 3.0, 25°C, mutant P530A) [Bleve 2013]; 74.67 s-1 for 2,2'-azino-bis(3-ethylbenzthiazoline-6-sulfonic acid) (pH 4.5, 25°C, mutant K532E) [Bleve 2013]; 97.85 s-1 for 2,2'-azino-bis(3-ethylbenzthiazoline-6-sulfonic acid) (pH 3.0, 25°C, mutant K532E) [Bleve 2013]; 100.7 s-1 for 2,2'-azino-bis(3-ethylbenzthiazoline-6-sulfonic acid) (pH 3.0, 25°C, mutant K532A) [Bleve 2013]
kcat/KM in Pleurotus eryngii: 0.074 mM-1 s-1 for 2,2'-azino-bis(3-ethylbenzthiazoline-6-sulfonic acid) (pH 6.5, 25°C, mutant P530A) [Bleve 2013]; 0.133 mM-1 s-1 for 2,2'-azino-bis(3-ethylbenzthiazoline-6-sulfonic acid) (pH 6.5, 25°C, mutant K532E) [Bleve 2013]; 0.154 mM-1 s-1 for 2,2'-azino-bis(3-ethylbenzthiazoline-6-sulfonic acid) (pH 6.5, 25°C, mutant K532A) [Bleve 2013]; 0.672 mM-1 s-1 for 2,2'-azino-bis(3-ethylbenzthiazoline-6-sulfonic acid) (pH 3.0, 25°C, mutant P530A) [Bleve 2013]; 1.165 mM-1 s-1 for 2,2'-azino-bis(3-ethylbenzthiazoline-6-sulfonic acid) (pH 3.0, 25°C, mutant K532E) [Bleve 2013]; 1.73 mM-1 s-1 for 2,2'-azino-bis(3-ethylbenzthiazoline-6-sulfonic acid) (pH 3.0, 25°C, mutant K532A) [Bleve 2013]; 2.981 mM-1 s-1 for 2,2'-azino-bis(3-ethylbenzthiazoline-6-sulfonic acid) (pH 4.5, 25°C, mutant P530A) [Bleve 2013]; 3.505 mM-1 s-1 for 2,2'-azino-bis(3-ethylbenzthiazoline-6-sulfonic acid) (pH 4.5, 25°C, mutant K532E) [Bleve 2013]; 6.434 mM-1 s-1 for 2,2'-azino-bis(3-ethylbenzthiazoline-6-sulfonic acid) (pH 4.5, 25°C, mutant K532A) [Bleve 2013]
Function in Pleurotus eryngii: physiological function (laccases are ligninolytic enzymes that play a role in the hostpathogen interaction in the first step of infection. Pleurotus eryngii is weakly pathogenic when colonizing the roots and stems of Eryngiumcampestre) [Punelli 2009]; the last 18 amino acids in the C-terminal end of the Ery4 laccase play a critical role in enzyme activity, stability and kinetic and, in particular biochemical and structural data indicate that the K532 residue is fundamental for enzyme activation. Structure-function relationships of fungal laccases, overview [Bleve 2013]
Localisation in Pleurotus eryngii: extracellular [Punelli 2009]
Source tissue in Pleurotus eryngii: fruit body [Wang 2006]
Variants in Pleurotus eryngii: K532A (site-directed mutagenesis, the mutant shows increased catalytic efficiency and altered substrate specificity compared to the wild-type enzyme) [Bleve 2013]; K532E (site-directed mutagenesis, the mutant shows increased catalytic efficiency and altered substrate specificity compared to the wild-type enzyme) [Bleve 2013]; K532R (site-directed mutagenesis, inactive mutant) [Bleve 2013]; construction and generation of C-terminal truncation mutants lacking 1, 2, 5, 8, 11, 14 or 18 amino acid residues [Bleve 2013]; P530A (site-directed mutagenesis, the mutant shows increased catalytic efficiency and altered substrate specificity compared to the wild-type enzyme) [Bleve 2013]
Subunits in Pleurotus eryngii: dimer (2 * 34000, SDS-PAGE) [Wang 2006]; enzyme structure modeling, structure comparions, overview [Bleve 2013]
Molecular weight in Pleurotus eryngii: 34000 Da (2 * 34000, SDS-PAGE) [Wang 2006]; 68000 Da (gel filtration) [Wang 2006]
pH optimum in Pleurotus eryngii: 4.5 [Wang 2006]; 3-6.5 (assay at) [Bleve 2013]
pH range in Pleurotus eryngii: 3-6 (abrupt activity decline at pH 6.0, indiscernible at pH 8.0-9.0) [Wang 2006]; pH dependencies of wild-type and mutant enzymes, overview [Bleve 2013]
Temperature optimum in Pleurotus eryngii: 70 °C [Wang 2006]; 25 °C (assay at) [Bleve 2013]
Temperature range in Pleurotus eryngii: 20-80 °C (high activity at 80°C, optimum at 70°C, constant rise of activity from 20°C to 70°C) [Wang 2006]
Cloning in Pleurotus eryngii: gene lac1, DNA and amino acid sequence determination and analysis, genomic organization, and expression analysis in host roots, overview [Punelli 2009]; gene lac2, DNA and amino acid sequence determination and analysis, genomic organization, and expression analysis in host roots, overview [Punelli 2009]; gene lac3, DNA and amino acid sequence determination and analysis, genomic organization, and expression analysis in host roots, overview [Punelli 2009]; gene lac5, DNA and amino acid sequence determination and analysis, genomic organization, and expression analysis in host roots, overview [Punelli 2009]; Ery4 genetic structure, recombinant expression of wild-type and mutant enzymes in Saccharomyces cerevisiae [Bleve 2013]
Purification in Pleurotus eryngii: native enzyme about 35fold from fruiting bodies by anion exchange and hydrophobic interaction chromatography, followed by another step of anion exchange chromatography, and gel filtration [Wang 2006]; recombinant wild-type and mutant enzymes from Saccharomyces cerevisiae by anion exchange chromatography and gel filtration [Bleve 2013]
Application in Pleurotus eryngii: environmental protection (laccases are very important in removing environmental pollutants, detoxification from wastewater) [Khatami 2022]; industry (application of laccases in chemical processes and industrial usages, such as bioremediation, nanobiotechnology, woodworking industries, bleaching of paper pulp, dyeing in the textile industry) [Khatami 2022]
Names used in Pleurotus eryngii: Ery4 [Bleve 2013]; Ery4 laccase [Bleve 2013]

References:
[Cole 1990] Cole, J.L.; Tan, G.O.; Yang, E.K.; Hodgson, K.O.; Solomon, E.I. Reactivity of the laccase trinuclear copper active site with dioxygen: An X-ray absorption edge study (1990), J. Am. Chem. Soc., 112, 2243-2249.
[Ishigami 1988] Ishigami, T.; Hirose, Y.; Yamada, Y. Characterization of polyphenol oxidase from Chaetomium thermophile, a thermophilic fungus (1988), J. Gen. Appl. Microbiol., 34, 401-407.
[Ishigami 1986] Ishigami, T.; Yamada, Y. Purification and properties of polyphenol oxidase from Chaetomium thermophile, a thermophilic fungus (1986), J. Gen. Appl. Microbiol., 32, 293-301.
[Spira-Solomon 1987] Spira-Solomon, D.J.; Solomon, E.I. Chemical and spectroscopic studies of the binuclear copper site in type 2 depleted Rhus laccase: Comparison to the hemocyanins and tyrosinase (1987), J. Am. Chem. Soc., 109, 6421-6432.
[Woolery 1984] Woolery, G.L.; Powers, L.; Peisach, J.; Spiro, T.G. X-ray absorption study of Rhus laccase: evidence for a copper-copper interaction, which disappears on type 2 copper removal (1984), Biochemistry, 23, 3428-3434.
[Cline 1983] Cline, J.; Reinhammer, B.; Jensen, P.; Venters, R.; Hoffman, B.M. Coordination environment for the type 3 copper center of tree laccase and CuB of cytochrome c oxidase as determined by electron nuclear double resonance (1983), J. Biol. Chem., 258, 5124-5128.
[Morpurgo 1981] Morpurgo, L.; Calabrese, L.; Desideri, A.; Rotilio, G. Dependence on freezing of the geometry and redox potential of type 1 and type 2 copper sites of Japanese-lacquer-tree (Rhus vernicifera) laccase (1981), Biochem. J., 193, 639-642.
[Clemmer 1979] Clemmer, J.D.; Gilliland, B.L.; Bartsch, R.A. Substituent effects on the electron transfer reactivity of hydroquinones with laccase blue copper (1979), Biochim. Biophys. Acta, 568, 307-320.
[Bränden 1973] Bränden, R.; Malmström, B.G.; Vänngard, T. The effect of fluoride on the spectral and catalytic properties of the three copper-containing oxidases (1973), Eur. J. Biochem., 36, 195-200.
[Ando 1970] Ando, K. Preparations and properties of apo- and reconstructed Rhus-laccases (1970), J. Biochem., 68, 501-508.
[Reinhammer 1970] Reinhammer, B. Purification and properties of laccase and stellacyanin from Rhus vernicifera (1970), Biochim. Biophys. Acta, 205, 35-47.
[Nakamura 1958] Nakamura, T. Purification and physico-chemical properties of laccase (1958), Biochim. Biophys. Acta, 30, 44-52.
[Peisach 1965] Peisach, J.; Levine, W.G. A comparison of the enzymic activities of pig ceruloplasmin and Rhus vernicifera laccase (1965), J. Biol. Chem., 240, 2284-2289.
[Wang 2006] Wang, H.X.; Ng, T.B. Purification of a laccase from fruiting bodies of the mushroom Pleurotus eryngii (2006), Appl. Microbiol. Biotechnol., 69, 521-525.
[Casella 2006] Casella, L.; Gullotti, M.; Monzani, E.; Santagostini, L.; Zoppellaro, G.; Sakurai, T. Enzymatic and spectroscopic studies on the activation or inhibition effects by substituted pHenolic compounds in the oxidation of aryldiamines and catechols catalyzed by Rhus vernicifera laccase (2006), J. Inorg. Biochem., 100, 2127-2139.
[Punelli 2009] Punelli, F.; Reverberi, M.; Porretta, D.; Nogarotto, S.; Fabbri, A.A.; Fanelli, C.; Urbanelli, S. Molecular characterization and enzymatic activity of laccases in two Pleurotus spp. with different pathogenic behaviour (2009), Mycol. Res., 113, 381-387.
[Sadhasivam 2008] Sadhasivam, S.; Savitha, S.; Swaminathan, K.; Lin, F. Production, purification and characterization of mid-redox potential laccase from a newly isolated Trichoderma harzianum WL1 (2008), Process Biochem., 43, 736-742.
[Frasconi 2010] Frasconi, M.; Favero, G.; Boer, H.; Koivula, A.; Mazzei, F. Kinetic and biochemical properties of high and low redox potential laccases from fungal and plant origin (2010), Biochim. Biophys. Acta, 1804, 899-908.
[Bleve 2013] Bleve, G.; Lezzi, C.; Spagnolo, S.; Tasco, G.; Tufariello, M.; Casadio, R.; Mita, G.; Rampino, P.; Grieco, F. Role of the C-terminus of Pleurotus eryngii Ery4 laccase in determining enzyme structure, catalytic properties and stability (2013), Protein Eng. Des. Sel., 26, 1-13.
[Chefetz 1998] Chefetz, B.; Chen, Y.; Hadar, Y. Purification and characterization of laccase from Chaetomium thermophilium and its role in humification (1998), Appl. Environ. Microbiol., 64, 3175-3179.
[Forootanfar 2016] Forootanfar, H.; Faramarzi, M.A. Insights into laccase producing organisms, fermentation states, purification strategies, and biotechnological applications (2016), Biotechnol. Prog., 31, 1443-1463 .
[Bagewadi 2017] Bagewadi, Z.; Mulla, S.; Ninnekar, H. Purification and immobilization of laccase from Trichoderma harzianum strain HZN10 and its application in dye decolorization (2017), J. Genet. Eng. Biotechnol., 15, 139-150 .
[Khatami 2022] Khatami, S.H.; Vakili, O.; Movahedpour, A.; Ghesmati, Z.; Ghasemi, H.; Taheri-Anganeh, M. Laccase Various types and applications (2022), Biotechnol. Appl. Biochem., FEHLT, 0000 .